TST (Homo sapiens): relations recorded in HumanCyc
Pathway Commons derived these pairs by rule from the database's reactions. Any PMIDs belong to those reactions, and may not test the pair.

TST catalyses a step that follows the step catalysed by ETHE1 [PMID 18494801, 19136963, 23144459, 25225291].
TST catalyses a step that precedes the step catalysed by ALOX15 [PMID 8376607, 25225291]; CHAC1 [PMID 25225291, 27913623]; CHAC2 [PMID 25225291, 27913623]; GGT3P [PMID 25225291]; GGT5 [PMID 1676842, 25225291]; GGT6 [PMID 18357469, 25225291]; GGT7 [PMID 18357469, 25225291]; GLO1 [PMID 25225291]; GLRX [PMID 2394726, 25225291]; GPX1 [PMID 5549561, 6816802, 8204670, 25225291]; GPX2 [PMID 8428933, 25225291]; GPX3 [PMID 3619451, 3668526, 25225291]; GPX4 [PMID 7476373, 25225291, 34029049]; GPX5 [PMID 25225291]; GPX6 [PMID 25225291]; GPX7 [PMID 22157330, 25225291]; GPX8 [PMID 25225291]; GSTA1 [PMID 8431482, 25225291]; GSTA2 [PMID 8431482, 25225291]; GSTA3 [PMID 25225291]; GSTA4 [PMID 25225291]; GSTA5 [PMID 25225291]; GSTK1 [PMID 25225291]; GSTM1 [PMID 25225291]; GSTM2 [PMID 25225291].
TST catalyses a step that precedes the step catalysed by GSTM3 [PMID 25225291]; GSTM4 [PMID 25225291, 31589826]; GSTM5 [PMID 25225291]; GSTO1 [PMID 10783391, 25225291]; GSTO2 [PMID 25225291]; GSTP1 [PMID 25225291]; GSTT1 [PMID 25225291]; GSTT2 [PMID 25225291]; GSTZ1 [PMID 12852784, 25225291]; LTC4S [PMID 1454853, 25225291]; MGST1 [PMID 25225291]; MGST2 [PMID 25225291]; MGST3 [PMID 25225291].